oleandomycin transport system permease protein
KEGG ortholog K18233
Symbol: oleC5

## Pathways
* ABC transporters (map02010)

## Functional classification
* KEGG Orthology (KO) > Brite Hierarchies > Protein families: signaling and cellular processes > Transporters
* KEGG Orthology (KO) > Brite Hierarchies > Protein families: signaling and cellular processes > Antimicrobial resistance genes
* Transporters > ABC transporters, prokaryotic type > ABC-2 type and other transporters > Oleandomycin transporter
* Antimicrobial resistance genes > Gene variants > Tetracycline resistance genes > Transporters

## Cross-references
* COG: COG0842
* TC: 3.A.1.105.2

## References
* Rodriguez AM et al. Streptomyces antibioticus contains at least three oleandomycin-resistance determinants, one of which shows similarity with proteins of the ABC-transporter superfamily. Mol Microbiol 8:571-82 (1993) PMID:8326867
